Organism: Homo sapiens
Source: CORUM
Cell line: testis
Purification: coimmunoprecipitation
Reference: PMID 26676989

Subunits (3):
- PDIA6 (protein disulfide isomerase family A member 6): Protein disulfide-isomerase A6
- ACE (angiotensin I converting enzyme): Angiotensin-converting enzyme
- HSPA2 (heat shock protein family A (Hsp70) member 2): Heat shock-related 70 kDa protein 2

Complex: ACE-HSPA2-PDIA6 complex
This study has demonstrated that ACE and PDIA6 are likely substrates of the molecular chaperone HSPA2 and form a stable interaction in the germ cells of the testis that persists into fully mature human spermatozoa. The study provided evidence for the partitioning of these proteins into the membrane raft components of the periacrosomal sperm head and preliminary evidence for the involvement of ACE in modulating agonist induced acrosomal exocytosis (PMID: 26676989).
Functions: sperm capacitation; regulation of acrosome reaction
